HRG: innate immunity interactions
Curated in InnateDB. Organism: Homo sapiens.

- HRG physically associates with RCHY1 (physical association). coimmunoprecipitation, epithelial cell, embryonic kidney cell line, PMID 21988832